# Rex regulon

Organism: Bryantella formatexigens DSM 14469
Source: RegPrecise 3
Regulator type: Transcription factor
Regulation mode: repressor
Size: 2 genes in 2 operons
Method: comparative genomics reconstruction; positions are relative to the first gene's start codon

Regulated operons:
- rex. Site: TTGACATTTTTTTCACAT at -59 (score 4.6). Genes: rex (BRYFOR_02286): Redox-sensitive transcriptional regulator (AT-rich DNA-binding protein).
- pckA. Site: TTGTTAATAAAATATCAT at -140 (score 5.2). Genes: pckA (BRYFOR_04079): Phosphoenolpyruvate carboxykinase [ATP] (EC 4.1.1.49).

Biological process: Energy metabolism
Effector: NADH
Regulator family: Rex
Regulator locus tag: BRYFOR_02286
Regulog: Rex - Clostridia-3
